Relations of Homo sapiens MRPL18 in Comparative Toxicogenomics Database, through Pathway Commons
Gene-to-gene relations here were derived automatically, often by joining two papers through a shared chemical. They need not mean that one gene acts on the other.

MRPL18 has its expression controlled by RGS2 [PMID 34170685].
MRPL18 has its state changed by AQP7 [PMID 11972053, 32406909]; AQP9 [PMID 11972053, 19341753, 32406909]; AS3MT [PMID 28537708, 32406909]; CTSL [PMID 23968587, 32406909]; GSTO1 [PMID 16930657, 32406909]; PNP [PMID 12928150, 19248796, 32406909]; SLCO1B1 [PMID 16479312, 32406909].
MRPL18 is affected by 17beta-estradiol [PMID 20106945]; 2-methylcholine [PMID 21179406]; Copper [PMID 24690739]; Licochalcone B [PMID 33647349]; Silver [PMID 26014281]; Zinc deficiency [PMID 18593933]; acrylamide [PMID 32763439]; aflatoxin B1 [PMID 19770486, 27153756]; all-trans-retinoic acid [PMID 33167477]; arsenite(3-) [PMID 32406909]; atrazine [PMID 22378314]; benzo[a]pyrene [PMID 20106945]; bilirubin IXalpha [PMID 20196124]; bisphenol A [PMID 29275510, 31601247]; cadmium atom [PMID 35301059]; celastrol [PMID 17010675]; chloropicrin [PMID 26352163]; cisplatin [PMID 27392435]; copper(II) sulfate [PMID 19549813]; cyclosporin A [PMID 20106945]; diethylstilbestrol [PMID 36621641]; disodium selenite [PMID 18175754]; disulfiram [PMID 24690739]; gedunin [PMID 17010675]; hydrogen peroxide [PMID 21179406].
MRPL18 is affected by ivermectin [PMID 32959892]; ketoconazole [PMID 36621641]; methylisothiazolinone [PMID 31629900]; paracetamol [PMID 21420995, 31059760]; ribonucleotide; sodium arsenite [PMID 21457566, 29319823, 29361514, 34032870]; thapsigargin [PMID 22378314].
MRPL18 is in a complex with G3BP1.